reduction in ovarian granulosa cells, Aromatase (Cyp19a1) leads to Reduction, 17beta-estradiol synthesis by ovarian granulosa cells
Key event relationship 396, AOP-Wiki
Upstream event: reduction in ovarian granulosa cells, Aromatase (Cyp19a1)
Downstream event: Reduction, 17beta-estradiol synthesis by ovarian granulosa cells

Part of:
- Aromatase (Cyp19a1) reduction leading to impaired fertility in adult female (AOP 7)

Description:
Aromatase is the cytochrome P450 enzyme complex responsible for the conversion of androgens to estrogens during steroidogenesis [reviewed by (Simpson et al., 1994)], which is a key reaction in the sex differentiation in vertebrates. Reduction in level of aromatase or in the catalytic activity of the aromatase itself will reduce the levels of estrogens in tissues and dramatically disrupt estrogen (E2) hormone action.

Biological plausibility:
Aromatase in the specialized cells of the ovary, hypothalamus, and placenta clearly serves crucial role in reproduction for mammalian and other vertebrates by converting the androgens to estrogens. Therefore, the coordinated and cell-specific expression of the aromatase (Cyp19a1) gene in the ovary plays a key role in the 17beta-estradiol (E2) synthesis.
Within the ovary, aromatase expression and activity is primarily localized in the granulosa cells (reviewed in (Havelock, Rainey, & Carr, 2004). C-19 androgens diffuse from the theca cells into granulosa cells where aromatase can catalyze their conversion to C-18 estrogens. Therefore, inhibition, decrease of level or activity of ovarian aromatase can generally be assumed to directly impact E2 synthesis by the granulosa cells.

Empirical evidence:
Environmental agents, toxicants, and various natural products can impact on aromatase activity and/or alteration in protein levels to result in reduced levels of estrogen.
Studies providing evidence for the linkage of aromatase decrease and decreased E2 production include:
Bisphenol A: in vitro, human: significant reduction of aromatase from 40μM and decreased E2 production from 80 μM (Kwintkiewicz, Nishi, Yanase, & Giudice, 2010) at the same time point.
MEHP, in vitro:
• human, from 10μM decreased aromatase activity (dose dependent), at 167 μM decrease in mRNA levels of aromatase and from 10μM decrease of estradiol production (dose dependent), measured at the same time point (48h) (Reinsberg, Wegener-Toper, van der Ven, van der Ven, & Klingmueller, 2009)
• rat, dose response decrease in aromatase levels from 50μM, dose dependent decrease of E2 production from 100μM, at the same (48 h) (Lovekamp & Davis, 2001).
• rat, decrease in aromatase levels at 100μg/ml DEHP, 10μg/ml MEHP and dose dependent decrease of E2 production from 10μg/ml DEHP, 0.1μg/ml MEHP and at the same time point (96 h) (Gupta et al., 2010).
Table 1 summarises available empirical evidence.
Compound | Species | Study type | comments | Aromatase decrease levels/activity | Reference
MEHP | rat | in vitro | decrease activity of aromatase and dose and time dependent decrease of E2 production | decrease activity of aromatase 100 µM E2 production 50-100 µM | (Davis, Weaver, Gaines, & Heindel, 1994),
MEHP | rat | ex vivo | decrease aromatase level and dose decrease of E2 production | aromatase level 50µM E2 production 100-200 µM | (Lovekamp & Davis, 2001)
DEHP | rat | in vivo | Does dependent reduction of E2 levels, and Does dependent reduction decrease aromatase expression | 300-600mg/kg/day | (Xu et al., 2010),
MEHP | human | in vitro | Dose dependent reduction E2 production and reduction aromatase of expression | reduction E2 levels IC(50)= 49- 138 µM, at 167µM decrease aromatase | (Reinsberg et al., 2009)
MEHP/DEHP | mice | ex vivo | dose dependent E2 production, and reduction of aromatase levels | E2 production at DEHP (10 -100 μg/ml);MEHP (0.1 and 10 μg/ml) Aromatase levels DEHP (100 μg/ml); MEHP 0.1 μg/ml | (Gupta et al., 2010)
This KE describes decreased levels and/or availability of aromatase different from aromatase inhibition.

Uncertainties and inconsistencies:
Upstream events
An upstream event has been postulated to involve PPARγ activation, however the studies confirming its role in the reduction of aromatase levels are incomplete.
The mechanisms involving Peroxisome Proliferator Activated receptor γ activation leading to aromatase (Cyp19a1) reduction relating to the pathway are described in greater detail in the page Peroxisome Proliferator Activated receptor γ activation indirectly leads to aromatase (Cyp19a1) reduction .
Availability or reduced aromatase levels
Studies by Davis et al showed that MEHP impacts on availability (degradation) of aromatase as the decrease in E2 production is evident after the treatment with transcription and translation blockers (actinomycin D or cycloheximide). MEHP was further decreased E2 production independently of the presence of inhibitors pointing out at mechanisms of degradation rather than aromatase synthesis (Davis et al., 1994). MEHP can indirectly impact on aromatase rates by decreasing necessary cofactors (availability) or activation of aromatase inhibitors.
Treinin et al showed in vitro dose dependent inhibition of progesterone production by MEHP in granulosa cells and reduced FSH-stimulated cAMP accumulation in granulosa cells implicating a direct or indirect effect of MEHP on FSH receptor (Treinen, Dodson, & Heindel, 1990). Similar effects of cAMP accumulation were seen in Sertoli cells (Lloyd & Foster, 1988), (Heindel & Chapin, 1989), (Heindel & Powell, 1992).
Since granulosa and Sertoli cells share several structural and functional characteristics this mechanism is plausible.
Study by Ma et al showed that inhaled DEHP (5 and 25 mg/m3) increased levels of LH and E2 in serum of prepubertal rats, and it increased ovarian Cyp19a1 expression (Ma et al., 2006), which is in disagreement with the key event relationship. This difference might be due to measurements of hormones during different phases of the estrous cycle, alterations in the experimental approaches used (in vivo versus in vitro) as well as exposure routes and doses given.

Quantitative understanding:
Is it known how much change in the first event is needed to impact the second?
Are there known modulators of the response-response relationships?
Are there models or extrapolation approaches that help describe those relationships?
Several mechanistically-based models of ovarian steroidogenesis have been developed (Breen et al. 2013; Breen et al. 2007; Shoemaker et al. 2010; Quignot and Bois 2013).
These may be adaptable to predict in vitro E2 production and/or plasma E2 concentrations from in vitro or in vivo measurements of changes of aromatase expression/availability.

Taxonomic applicability:
See table 1.

References:
Davis, B. J., Weaver, R., Gaines, L. J., & Heindel, J. J. (1994). Mono-(2-ethylhexyl) phthalate suppresses estradiol production independent of FSH-cAMP stimulation in rat granulosa cells. Toxicology and Applied Pharmacology, 128(2), 224–8. doi:10.1006/taap.1994.1201
Gupta, R. K., Singh, J. M., Leslie, T. C., Meachum, S., Flaws, J. a, & Yao, H. H.-C. (2010). Di-(2-ethylhexyl) phthalate and mono-(2-ethylhexyl) phthalate inhibit growth and reduce estradiol levels of antral follicles in vitro. Toxicology and Applied Pharmacology, 242(2), 224–30. doi:10.1016/j.taap.2009.10.011
Havelock, J. C., Rainey, W. E., & Carr, B. R. (2004). Ovarian granulosa cell lines. Molecular and Cellular Endocrinology, 228(1-2), 67–78. doi:10.1016/j.mce.2004.04.018
Heindel, J. J., & Chapin, R. E. (1989). Inhibition of FSH-stimulated cAMP accumulation by mono(2-ethylhexyl) phthalate in primary rat Sertoli cell cultures. Toxicology and Applied Pharmacology, 97(2), 377–85.
Heindel, J. J., & Powell, C. J. (1992). Phthalate ester effects on rat Sertoli cell function in vitro: effects of phthalate side chain and age of animal. Toxicology and Applied Pharmacology, 115(1), 116–23.
Kwintkiewicz, J., Nishi, Y., Yanase, T., & Giudice, L. C. (2010). Peroxisome proliferator-activated receptor-gamma mediates bisphenol A inhibition of FSH-stimulated IGF-1, aromatase, and estradiol in human granulosa cells. Environmental Health Perspectives, 118(3), 400–6. doi:10.1289/ehp.0901161
Lloyd, S. C., & Foster, P. M. (1988). Effect of mono-(2-ethylhexyl)phthalate on follicle-stimulating hormone responsiveness of cultured rat Sertoli cells. Toxicology and Applied Pharmacology, 95(3), 484–9.
Lovekamp, T. N., & Davis, B. J. (2001). Mono-(2-ethylhexyl) phthalate suppresses aromatase transcript levels and estradiol production in cultured rat granulosa cells. Toxicology and Applied Pharmacology, 172(3), 217–24. doi:10.1006/taap.2001.9156
Ma, M., Kondo, T., Ban, S., Umemura, T., Kurahashi, N., Takeda, M., & Kishi, R. (2006). Exposure of prepubertal female rats to inhaled di(2-ethylhexyl)phthalate affects the onset of puberty and postpubertal reproductive functions. Toxicological Sciences : An Official Journal of the Society of Toxicology, 93(1), 164–71. doi:10.1093/toxsci/kfl036
Reinsberg, J., Wegener-Toper, P., van der Ven, K., van der Ven, H., & Klingmueller, D. (2009). Effect of mono-(2-ethylhexyl) phthalate on steroid production of human granulosa cells. Toxicology and Applied Pharmacology, 239(1), 116–23. doi:10.1016/j.taap.2009.05.022
Simpson, E. R., Mahendroo, M. S., Means, G. D., Kilgore, M. W., Hinshelwood, M. M., Graham-Lorence, S., … Michael, M. D. (1994). Aromatase cytochrome P450, the enzyme responsible for estrogen biosynthesis. Endocrine Reviews, 15(3), 342–55. doi:10.1210/edrv-15-3-342
Treinen, K. A., Dodson, W. C., & Heindel, J. J. (1990). Inhibition of FSH-stimulated cAMP accumulation and progesterone production by mono(2-ethylhexyl) phthalate in rat granulosa cell cultures. Toxicology and Applied Pharmacology, 106(2), 334–40.
Xu, C., Chen, J.-A., Qiu, Z., Zhao, Q., Luo, J., Yang, L., … Shu, W. (2010). Ovotoxicity and PPAR-mediated aromatase downregulation in female Sprague-Dawley rats following combined oral exposure to benzo[a]pyrene and di-(2-ethylhexyl) phthalate. Toxicology Letters, 199(3), 323–32. doi:10.1016/j.toxlet.2010.09.015